EC 4.2.2.15: anhydrosialidase (BRENDA)
Reaction: elimination of alpha-sialyl groups in N-acetylneuraminic acid glycosides, releasing 2,7-anhydro-alpha-N-acetylneuraminate
Class: Lyases > Carbon-oxygen lyases > Acting on polysaccharides
Synonyms: alpha-(2,3)-specific trans-salidase, anhydroneuraminidase, EC 3.2.1.138, NanB, neuraminidase B, neuraminidase, anhydro-, sialglycoconjugate N-acylneuraminylhydrolase (2,7-cyclizing), sialidase L

Protein in Macrobdella decora: studied in [Chou 1994, Li 1990, Luo 1998]
Natural substrates and products in Macrobdella decora: 4-methylumbelliferyl-alpha-N-acetylneuraminic acid glycoproteins or ganglioside + H2O -> 2,7-anhydro-alpha-N-acetylneuraminic acid [Chou 1994, Li 1990, Luo 1998]
Substrates and products in Macrobdella decora: 4-methylumbelliferyl-alpha-N-acetylneuraminic acid + H2O -> 4-methylumbelliferone + 2,7-anhydro-alpha-N-acetylneuraminic acid (strict specificity towards the hydrolysis of NeuAcalpha(2-3)Gal-linkages) [Chou 1994, Luo 1998]; 4-methylumbelliferyl-alpha-N-acetylneuraminic acid + H2O -> 4-methylumbelliferone + 2,7-anhydro-alpha-N-acetylneuraminic acid (only sialoglycoconjugates, not free alpha-N-acetylneuraminic acid) [Li 1990]
Inhibitors (-) in Macrobdella decora: not: 2-deoxy-2,3-dehydroacetylneuraminic acid, EDTA, Ca2+, Mg2+, Mn2+ [Chou 1994]
KM in Macrobdella decora: 0.68 mM for 4-methylumbelliferyl-alpha-N-acetylneuraminic acid (pH 5.5, 37°C) [Chou 1994]
Subunits in Macrobdella decora: x * 84000, SDS-PAGE [Chou 1994]; monomer (1* 83000) [Luo 1998]
Molecular weight in Macrobdella decora: 84000 Da (x * 84000, SDS-PAGE) [Chou 1994]
pH optimum in Macrobdella decora: 5.5-7 [Chou 1994]
Temperature optimum in Macrobdella decora: 37 °C (assay at) [Chou 1994]
pI in Macrobdella decora: 6 (isoelectric focusing) [Chou 1994]
Stability in Macrobdella decora: 50% loss of activity after one freeze and thawing cycle, in presence of 10% glycerol stable to several freeze and thawing cycles [Chou 1994]
Storage in Macrobdella decora: -20°C, 10% glycerol, stable for more than 4 months [Chou 1994]
Cloning in Macrobdella decora: expression in Escherichia coli [Luo 1998]
Purification in Macrobdella decora: partial [Li 1990]

Protein in Streptococcus pneumoniae: studied in [Gut 2008]
Substrates and products in Streptococcus pneumoniae: human alpha-1 acid glycoprotein + H2O -> 2,7-anhydro-alpha-N-acetylneuraminic acid + ? (NanB preferentially cleaves alpha2-3 linked sialic acid from human alpha-1 glycoprotein) [Gut 2008]
Crystal structure in Streptococcus pneumoniae: crystal structure of NanB in complex with its reaction product 2,7-anhydro-Neu5Ac is reported. NanB crystal structure consists of an N-terminal lectin-like domain (L-domain, residues 30-227), a catalytic six-bladed beta-propeller domain (N-domain, residues 228-345 and 457-697), and an irregular beta-stranded domain inserted into the catalytic domain (I-domain, residues 346-456) [Gut 2008]
Cloning in Streptococcus pneumoniae: NanB sequence lacking the first 29 residues is PCR-amplified from Streptococcus pneumoniae DNA, cloned into the pOPINF vector and expressed in Escherichia coli [Gut 2008]
Names used in Streptococcus pneumoniae: NanB [Gut 2008]; neuraminidase B [Gut 2008]

Protein in Trypanosoma cruzi: studied in [Takahashi 1995]
Substrates and products in Trypanosoma cruzi: alpha-(2,3)-sialyl oligosacharides -> ? [Takahashi 1995]
Application in Trypanosoma cruzi: synthesis (synthesis of sialyl oligosaccharides using enzyme, since it is difficult to obtain them from natural sources) [Takahashi 1995]

References:
[Chou 1994] Chou, M.Y.; Li, S.C.; Kiso, M.; Hasegawa, A.; Li, Y.T. Purification and characterization of sialidase L, a NeuAc alpha(2-3)Gal-specific sialidase (1994), J. Biol. Chem., 269, 18821-18826.
[Li 1990] Li, Y.T.; Nakagawa, H.; Ross, S.A.; Hansson, G.C.; Li, S.C. A novel sialidase which releases 2,7-anhydro-alpha-N-acetylneuraminic acid from sialoglycoconjugates (1990), J. Biol. Chem., 265, 21629-21633.
[Luo 1998] Luo, Y.; Chou, M.; Li, S.; Li, Y.; Luo, M. Crystallization and preliminary X-ray studies of sialidase L from the leech Macrobdella decora (1998), Acta Crystallogr. Sect. D, 54, 111-113.
[Takahashi 1995] Takahashi, N.; Lee, K.B.; Nakagawa, H.; Tsukamoto, Y.; Kawamura, Y.; Li, Y.T.; Lee, Y.C. Enzymatic sialylation of N-linked oligosaccharides using an alpha-(2,3)-specific trans-sialidase from Trypanosoma cruzi: structural identification using a three-dimensional elution mapping technique (1995), Anal. Biochem., 230, 333-342.
[Gut 2008] Gut, H.; King, S.J.; Walsh, M.A. Structural and functional studies of Streptococcus pneumoniae neuraminidase B: An intramolecular trans-sialidase (2008), FEBS Lett., 582, 3348-3352.